Automatic matches of the figure's words to Homo sapiens gene names (unchecked): NAMPT, HIF1A, NMNAT3

Caption: Protein kinase C epsilon (PKCɛ) is a major regulator of mitochondrial nicotinamide phosphoribosyltransferase (Nampt) and nicotinamide adenine dinucleotide (NAD). Schematic diagram of the proposed model. (1) PKCɛ is activated after treatment with ΨɛRACK, resveratrol (Resv), or ischemic preconditioning (IPC) (2) and enhances the activity of AMP-activated protein kinase (AMPK). (3) AMPK activation leads to the induction of hypoxia inducible factor 1α (HIF1α) (4) which upregulates the expression of Nampt. (5) The anoxic conditions during IPC allow AMPK-independent induction of HIF1α and Nampt expression. (6) Resv can also enhance Nampt levels independent of AMPK through an unknown pathway. (7) PKCɛ is required for the translocation or maintenance of Nampt in the mitochondria. (8) Nampt converts nicotinamide (NIC) to nicotinamide mononucleotide (NMN). (9) The mitochondrial-specific isoform Nmnat-3 converts NMN to NAD+, a critical cofactor for the tricarboxylic acid (TCA) cycle, sirtuin activity, and poly(ADP-ribose) polymerases (PARPs).
Paper: Protein kinase C epsilon regulates mitochondrial pools of Nampt and NAD following resveratrol and ischemic preconditioning in the rat cortex. Kahlilia C Morris-Blanco, et al. J Cereb Blood Flow Metab. 2014 Jun;34(6):1024-1032. PMC4050248, F7
Pathway figure: Protein kinase C epsilon (PKCɛ) is a major regulator of mitochondrial nicotinamide phosphoribosyltransferase (Nampt) and nicotinamide adenine dinucleotide (NAD)
